# 6-Mercaptopurine ribonucleoside triphosphate
KEGG compound C16617
Also called: 6-Thioinosine-5'-triphosphate

[Properties]
Formula: C10H15N4O13P3S
Exact mass: 523.9569
Mol weight: 524.23

[Reactions]
6-Mercaptopurine ribonucleoside 5'-diphosphate + ATP <=> 6-Mercaptopurine ribonucleoside triphosphate + ADP (R08242, EC 2.7.4.-)
6-Mercaptopurine ribonucleoside triphosphate + H2O <=> 6-Thioinosine-5'-monophosphate + Diphosphate (R08243, EC 3.6.1.66)

[Pathways]
Drug metabolism - other enzymes (map00983)

[Classification]
Glycosides > N-glycosides

[Cross-references]
CAS: 27652-34-2
PubChem: 51090943
ChEBI: 80611
J-GLOBAL: J413.561J
